Ligand: UNC4203
Type: synthetic organic

Targets:
- AXL receptor tyrosine kinase [AXL] (inhibitor, inhibition; pKi 7.4; human; PMID 30347155)
- fms related receptor tyrosine kinase 3 [FLT3] (inhibitor, inhibition; pKi 7.8; human; PMID 30347155)
- MER proto-oncogene, tyrosine kinase [MERTK] (inhibitor, inhibition; pKi 9.4; human; PMID 30347155)
- TYRO3 protein tyrosine kinase [TYRO3] (inhibitor, inhibition; pKi 8.4; human; PMID 30347155)